Candidate Drosophila melanogaster genes, from OCR of the figure and alias matching: rk, mag, inaD

Caption: Model for the molecular mechanism of temperature sensing via rhodopsin signaling during A. cerana japonica balling behavior. Colored boxes indicate the genes involved in rhodopsin signaling (see “phototransduction—fly” in KEGG pathway) and expressed in all tissues in A. cerana japonica (see Additional file ). Red boxes indicate the “ball-only” DEGs upregulated in all three tissues. Orange shows the “ball-only” DEG upregulated in the brain. Black indicates the genes expressed but not upregulated or downregulated in “ball-only” condition
Paper: Genes associated with hot defensive bee ball in the Japanese honeybee, Apis cerana japonica. Takahiro Kamioka, et al. BMC Ecol Evol. 2022;22:31. PMC8925055, F6
Pathway figure: Genes associated with hot defensive bee ball in the Japanese honeybee, Apis cerana japonica
